Organism: Homo sapiens
Source: miRTarBase
Content: experimentally tested microRNA to target interactions; genes are those of the organism named

Weak evidence from HITS-CLIP, PMID 23824327 (1):
- DHTKD1 (dehydrogenase E1 and transketolase domain containing 1)

Weak evidence from HITS-CLIP, PMID 24906430 (1):
- SPRY4 (sprouty RTK signaling antagonist 4)

Weak evidence from PAR-CLIP, PMID 20371350 (2):
PEG10, RHOA

Weak evidence from PAR-CLIP, PMID 21572407 (2):
- SRPRA (SRP receptor subunit alpha)
- ADSS2 (adenylosuccinate synthase 2)

Weak evidence from PAR-CLIP, PMID 22012620 (1):
TRIM71

Weak evidence from PAR-CLIP, PMID 22100165 (1):
ACP3

Weak evidence from PAR-CLIP, PMID 22291592 (1):
- NKX2-5 (NK2 homeobox 5)

Weak evidence from PAR-CLIP, PMID 23446348 (3):
- NONO (non-POU domain containing octamer binding)
- SRPK1 (SRSF protein kinase 1)
- ZFP30 (ZFP30 zinc finger protein)

Weak evidence from PAR-CLIP, PMID 23592263 (11):
RPRD2 B4GALT5 UBXN7 HEMK1 PLEKHG2 KANSL1 RNPS1 NRG4 IGF2 RAB7A ZNFX1

Weak evidence from PAR-CLIP, PMID 24398324 (1):
PFN1

Weak evidence from PAR-CLIP, PMID 26701625 (4):
- AMBRA1 (autophagy and beclin 1 regulator 1)
- ASB16 (ankyrin repeat and SOCS box containing 16)
- IBA57 (iron-sulfur cluster assembly factor IBA57)
- RPS6KA4 (ribosomal protein S6 kinase A4)

Weak evidence from PAR-CLIP, PMID 27292025 (4):
- GDE1 (glycerophosphodiester phosphodiesterase 1)
- MICAL2 (microtubule associated monooxygenase, calponin and LIM domain containing 2)
- OSTM1 (osteoclastogenesis associated transmembrane protein 1)
- RNF40 (ring finger protein 40)

microRNA: hsa-miR-6881-5p
